Pathway figure: Diagrammatic overview of floral volatile emission dynamics in Nymphaea ‘Paul Stetson’ throughout flowering
Paper: Integrated Volatile Metabolome and Transcriptome Analysis Provides Insights into Floral Aroma Biosynthesis in Waterlilies (Nymphaea L.). Qun Su, et al. Plants (Basel). 2026 Feb;15(3). PMC12899119, F9

Caption: Diagrammatic overview of floral volatile emission dynamics in Nymphaea ‘Paul Stetson’ throughout flowering. During bloom development, VOCs exhibit substantial accumulation, encompassing terpenoids, esters, ketones, hydrocarbons, and aldehydes. Individual volatiles contributing to the characteristic scent profile are annotated. Putative structural genes associated with terpenoid biosynthesis via the MEP and MVA pathways—serving as primary drivers of these aromas in waterlily—are delineated. Red arrows denote upregulated expression of VOCs and structural genes during flowering
